Drug: Enrofloxacin (USP/INN)
KEGG drug D02473
Also called: ERFX; Baytril (TN)

Properties:
- Formula: C19H22FN3O3
- Exact mass: 359.1645
- Mol weight: 359.39

Efficacy:
- Antibacterial (veterinary), Nucleic acid biosynthesis inhibitor

Targets:
- DNA gyrase
- topoisomerase IV

Class:
- Antibacterial
- DG01550  Quinolone
- DG01549  Fluoroquinolone

Classification:
- Drug groups > Antibacterial > DG01550  Quinolone > DG01549  Fluoroquinolone
- Antimicrobials > Antibacterials > Nucleic acid synthesis inhibitor > Fluoroquinolone

Comment:
- Fluoroquinolones
- Veterinary medicine

Cross-references:
- CAS: 93106-60-6
- PubChem: 7849528
- ChEBI: 35720
- LigandBox: D02473
- J-GLOBAL: J33.104J
